# RbsR2 regulon

Organism: Staphylococcus aureus subsp. aureus N315
Source: RegPrecise 3
Regulator type: Transcription factor
Regulation mode: repressor
Size: 3 genes in 1 operons
Method: comparative genomics reconstruction; positions are relative to the first gene's start codon

Regulated operons:
Operon rbsU-rbsD-rbsK
  Site: TTATGAAAACGCATGCATTT at -88 (score 4.5)
  rbsU (SA0260): Putative ribose uptake protein RbsU, GRP transporter family (TC 2.A.7.5)
  rbsD (SA0259): D-ribose pyranase (D-ribose mutarotase) (EC 5.5.1.n1)
  rbsK (SA0258): Ribokinase (EC 2.7.1.15)

Biological process: Ribose utilization
Effector: Ribose
Regulator family: LacI
Regulog: RbsR2 - Staphylococcaceae
